1,2-Dihydroxybenzene-3,5-Disulfonic Acid Disodium Salt
Cavia porcellus, Comparative Toxicogenomics Database, MeSH D014013

Effects on cell and tissue processes:
- 1,2-Dihydroxybenzene-3,5-Disulfonic Acid Disodium Salt inhibits the reaction [Homocysteine inhibits the reaction [Acetylcholine inhibits the reaction [Phenylephrine results in increased vasoconstriction]]], in Pulmonary Artery (PMID 16621637)
- 1,2-Dihydroxybenzene-3,5-Disulfonic Acid Disodium Salt inhibits the reaction [Homocysteine promotes the reaction [Phenylephrine results in increased vasoconstriction]], in Pulmonary Artery (PMID 16621637)
